dTDP-4-hydroxyamino-4,6-dideoxy-alpha-D-glucose
KEGG compound C21348

Properties:
- Formula: C16H27N3O15P2
- Exact mass: 563.0917
- Mol weight: 563.34

Reactions:
- dTDP-4-hydroxyamino-4,6-dideoxy-alpha-D-glucose + Calicheamicinone <=> dTDP + Calicheamicin T0 (R11417, EC 2.4.1.-)
- dTDP-4-amino-4,6-dideoxy-D-glucose + Reduced ferredoxin + Oxygen <=> dTDP-4-hydroxyamino-4,6-dideoxy-alpha-D-glucose + Oxidized ferredoxin + H2O (R11468, EC 1.14.15.-)

Pathways:
- Polyketide sugar unit biosynthesis (map00523)
- Biosynthesis of enediyne antibiotics (map01059)
- Biosynthesis of secondary metabolites (map01110)

Cross-references:
- PubChem: 319902587
